cholest-dien-3-one (cpd23990) in ModelSEED biochemistry

formula C27H42O, charge 0, mass 382.0; SMILES CC(C)CCC[C@@H](C)[C@H]1CC[C@H]2[C@@H]3CC=C4CC(=O)C=C[C@]4(C)[C@H]3CC[C@]12C; InChIKey ZCNUAPQHMJIMDI-GYKMGIIDSA-N

Synonyms: cholest-1,4-dien-3-one; cholesta-1,4-dien-3-one

MetaCyc CPD-13679; ChEBI 157654

Formed in:
- Cholestenone + Acceptor <=> cholest-dien-3-one + Donor-H2 (rxn23107, EC 1.3.99.4)
Consumed in:
- H2O + cholest-dien-3-one + Sulfur-Acceptors <=> 2 H+ + Donor-H2 + 25-hydroxycholest-1,4-dien-3-one (rxn55916)
- H2O + Acceptor + cholest-dien-3-one <=> Donor-H2 + 25-hydroxycholest-1,4-dien-3-one (rxn57257)